DC transport in Acinetobacter baumannii ATCC 19606 = CIP 70.34 = JCM 6841
Subsystem of Curated model of A. baumannii ATCC 19606 (BioModels MODEL2406250008), a genome-scale metabolic model of Acinetobacter baumannii ATCC 19606 = CIP 70.34 = JCM 6841. It holds 1 reaction and 1 gene.

reaction | equation | compartment | EC | gene rule | PMID
R879: Deoxycytidine:proton symporter | External Deoxycytidine [extracellular] + External H+ [extracellular] → Deoxycytidine [cytoplasm] + H+ [cytoplasm] | several | - | PROKKA_00205 | -